Compound: 2-(3,5-Dimethoxyphenyl)-5,6,7,8-tetramethoxy-4H-1-benzopyran-4-one
KEGG compound C14944

[Properties]
  Formula: C21H22O8
  Exact mass: 402.1315
  Mol weight: 402.39

[Classification]
  Lipids > PK  Polyketides > PK12 Flavonoids > PK1211 Flavones and Flavonols

[Cross-references]
  CAS: 70460-29-6
  PubChem: 17395942
  ChEBI: 79468
  NIKKAJI: J989.076I
